Non-canonical Wnt/PCP and Wnt Ca2+ signaling and their implications in cancer
Unraveling Cancer’s Wnt Signaling: Dynamic Control through Protein Kinase Regulation. Deniz Tümen, et al. Cancers (Basel). 2024 Aug;16(15). PMC11312265, F5

Non-canonical Wnt/PCP and Wnt Ca2+ signaling and their implications in cancer. In Wnt/PCP, overexpression of the Vangl1/2 receptor can have activating effects on downstream GTPases and kinases, which ultimately lead to typical cancer characteristics, including cell migration, cell invasion, metastasis, and cell proliferation. The Wnt/Ca2+ signaling pathway frequently shows elevated Wnt5a levels in diverse cancer cells. Depending on the tissue type, elevated Wnt5a levels can either act as tumor suppressive (by inhibiting canonical Wnt/β-catenin signaling) or as proto-oncogenic (by inducing cell motility, invasiveness, and cancer cell morphology).Black arrows indicate a direct influence of a protein on its downstream target. Green arrows indicate an increase in activity, while red arrows show a decrease in activity. This illustration was created with BioRender.com (accessed on 24 July 2024)

Automatic matches of the figure's words to Homo sapiens gene names (unchecked): VANGL2, VANGL1, CASR, CD44, RHO, NLK
